Pathway figure: Schematic model of miR-202-5p-mediated RIG-I-like receptors (RLRs) signaling pathway during viral infection
Paper: MiR-202-5p Inhibits RIG-I-Dependent Innate Immune Responses to RGNNV Infection by Targeting TRIM25 to Mediate RIG-I Ubiquitination. Wei Liu, et al. Viruses. 2020 Mar;12(3):261. PMC7150862, F8
Text mining of the figure suggests these Homo sapiens genes: MAVS, TRAF6, TRAF3, TRIM25, TBK1, IRF3

Caption: A schematic model of miR-202-5p-mediated RIG-I-like receptors (RLRs) signaling pathway during viral infection. miR-202-5p targets zbTRIM25 and inhibits zbTRIM25-mediated zbRIG-I ubiquitination, thereby negatively regulating RLRs signaling pathway during RGNNV infection.
